Relations of Homo sapiens MPPE1 in Comparative Toxicogenomics Database, through Pathway Commons
Pathway Commons computed the links between genes from records about chemicals. Many just mean that two genes share a chemical or a treatment in the cited papers.

MPPE1 has its expression controlled by INS [PMID 28628672].
MPPE1 is affected by 3-isobutyl-1-methyl-7H-xanthine [PMID 28628672]; Copper [PMID 24690739]; Lactic Acid [PMID 30851411]; N(alpha)-methyl-L-tryptophan [PMID 31054353]; aristolochic acid A [PMID 33212167]; benzo[a]pyrene [PMID 27901495]; bisphenol A [PMID 28628672]; cisplatin [PMID 27392435]; copper(II) sulfate [PMID 19549813]; cyclosporin A [PMID 20106945, 25562108]; dexamethasone [PMID 28628672]; disulfiram [PMID 24690739]; doxorubicin [PMID 29803840]; indometacin [PMID 28628672]; lead(0) [PMID 28903495]; methyl methanesulfonate [PMID 23649840]; paracetamol [PMID 29067470, 33387578]; silicon dioxide [PMID 25351596]; tert-butyl hydroperoxide [PMID 15336504]; valproic acid [PMID 27188386].